NISCH (nischarin)
Signalling relations curated in SPIKE. Organism: Homo sapiens.

Interacts with: AR (IP) [PMID 16713569]